Tetrahydrofolate interconversion in Helicobacter hepaticus (strain ATCC 51449 / 3B1)

Class: One-carbon metabolism

Member: Bifunctional protein FolD, gene folD (HH_1366), UniProt Q7VGF6, EC 1.5.1.5, 3.5.4.9
  (6R)-5,10-methylene-5,6,7,8-tetrahydrofolate + NADP(+) = (6R)-5,10-methenyltetrahydrofolate + NADPH [RHEA:22812]
  (6R)-5,10-methenyltetrahydrofolate + H2O = (6R)-10-formyltetrahydrofolate + H(+) [RHEA:23700]
  Function: Catalyzes the oxidation of 5,10-methylenetetrahydrofolate to 5,10-methenyltetrahydrofolate and then the hydrolysis of 5,10-methenyltetrahydrofolate to 10-formyltetrahydrofolate.
  Evidence for the pathway: by sequence model
Member: Serine hydroxymethyltransferase, gene glyA (HH_1665), UniProt Q7VFL1, EC 2.1.2.1
  (6R)-5,10-methylene-5,6,7,8-tetrahydrofolate + glycine + H2O = (6S)-5,6,7,8-tetrahydrofolate + L-serine [RHEA:15481]
  Cofactors: pyridoxal 5'-phosphate
  Location: Cytoplasm
  Evidence for the pathway: by sequence model
